Polypeptide chain elongation in Streptococcus pyogenes serotype M2 (strain MGAS10270)

Class: Protein biosynthesis

Member: Elongation factor P, gene efp (MGAS10270_Spy1614), UniProt Q1JF80
  Location: Cytoplasm
  Function: Involved in peptide bond synthesis. Stimulates efficient translation and peptide-bond synthesis on native or reconstituted 70S ribosomes in vitro. Probably functions indirectly by altering the affinity of the ribosome for aminoacyl-tRNA, thus increasing their reactivity as acceptors for peptidyl transferase.
  Evidence for the pathway: by sequence model
